Resveratrol (part 37 of 38)
Homo sapiens, Comparative Toxicogenomics Database, MeSH D000077185

- SIRT1 protein promotes the reaction [Resveratrol inhibits the reaction [Glucose results in increased positive regulation of ferroptosis]], in Eye, Retina, Endothelial Cells, Cell Line (PMID 39719253)
- SLC7A11 protein promotes the reaction [Resveratrol inhibits the reaction [deoxynivalenol results in increased positive regulation of ferroptosis]], in Hep G2 Cells (PMID 37419272)
- Resveratrol results in increased positive regulation of G1/S transition of mitotic cell cycle, in Mammary Glands, Human, Epithelial Cells, Cell Line (PMID 31004704)
- Resveratrol inhibits the reaction [Atorvastatin results in decreased positive regulation of glucose import], in Hep G2 Cells (PMID 26616219)
- Resveratrol inhibits the reaction [Rifampin results in decreased positive regulation of glucose import], in Hep G2 Cells (PMID 26616219)
- Resveratrol results in decreased positive regulation of glucose import, in MCF-7 Cells (PMID 25719685)
- [Resveratrol results in decreased positive regulation of glucose import] which results in decreased uptake of Deoxyglucose, in MCF-7 Cells (PMID 25719685)
- Resveratrol affects positive regulation of glutathione peroxidase activity, in Kidney, Epithelial Cells, Cells, Cultured (PMID 24145091)
- Resveratrol results in increased positive regulation of glutathione peroxidase activity, in Fetus, Lung, Fibroblasts, Cell Line (PMID 21215799)
- Resveratrol results in increased positive regulation of glutathione peroxidase activity, in Neural Stem Cells, Cell Line, Tumor (PMID 21215799)
- Resveratrol inhibits the reaction [INS protein affects positive regulation of glycogen biosynthetic process], in Muscle, Skeletal, Cells, Cultured (PMID 22898769)
- Resveratrol results in increased positive regulation of glycolytic process, in Mammary Glands, Human, Cell Line, Tumor (PMID 27358235)
- Resveratrol inhibits the reaction [lipoteichoic acid affects positive regulation of granulocyte macrophage colony-stimulating factor production], in Respiratory System, Myocytes, Smooth Muscle, Cells, Cultured (PMID 23981542)
- Resveratrol promotes the reaction [[KITL protein co-treated with THPO protein co-treated with FLT3LG protein co-treated with IL6 protein] results in increased positive regulation of hematopoietic stem cell proliferation], in Fetal Blood, Hematopoietic Stem Cells (PMID 26160960)
- Resveratrol inhibits the reaction [TGFB1 protein results in increased positive regulation of hepatic stellate cell activation], in Hepatic Stellate Cells, Cell Line (PMID 27345520)
- [Resveratrol results in decreased ubiquitination of and results in decreased degradation of and results in increased expression of LPIN1 protein] inhibits the reaction [TGFB1 protein results in increased positive regulation of hepatic stellate cell activation], in Hepatic Stellate Cells, Cell Line (PMID 27345520)
- Resveratrol affects positive regulation of histone acetylation, in Hep G2 Cells (PMID 24023672)
- Resveratrol results in increased positive regulation of histone deacetylase activity, in Mammary Glands, Human, Cell Line, Tumor (PMID 27159275)
- Resveratrol results in increased positive regulation of histone H3-K27 trimethylation, in Cheek, Mouth Mucosa, Fibroblasts, Cells, Cultured (PMID 26934322)
- [Resveratrol co-treated with pterostilbene] results in increased positive regulation of histone H3-K9 acetylation, in Mammary Glands, Human, Cell Line, Tumor (PMID 27159275)
- Resveratrol inhibits the reaction [Rotenone results in increased positive regulation of histone H3-K9 acetylation], in Neural Stem Cells, Cell Line, Tumor (PMID 25991017)
- Resveratrol inhibits the reaction [[Rotenone results in increased positive regulation of histone H3-K9 acetylation] which results in increased expression of TP53 mRNA], in Neural Stem Cells, Cell Line, Tumor (PMID 25991017)
- Resveratrol results in increased positive regulation of histone H3-K9 acetylation, in Mammary Glands, Human, Cell Line, Tumor (PMID 27159275)
- Resveratrol inhibits the reaction [Rotenone results in decreased positive regulation of histone H3-K9 trimethylation], in Neural Stem Cells, Cell Line, Tumor (PMID 25991017)
- Resveratrol inhibits the reaction [[Rotenone results in decreased positive regulation of histone H3-K9 trimethylation] which results in increased expression of TP53 mRNA], in Neural Stem Cells, Cell Line, Tumor (PMID 25991017)
- [Resveratrol co-treated with pterostilbene] results in increased positive regulation of histone H4 acetylation, in Mammary Glands, Human, Cell Line, Tumor (PMID 27159275)
- Resveratrol results in increased positive regulation of histone H4 acetylation, in Mammary Glands, Human, Cell Line, Tumor (PMID 27159275)
- Resveratrol inhibits the reaction [Hydrogen Peroxide affects positive regulation of hydrogen peroxide-mediated programmed cell death], in T-Lymphocytes, Cells, Cultured (PMID 23829535)
- Resveratrol inhibits the reaction [Oxygen deficiency affects positive regulation of I-kappaB phosphorylation], in MCF-7 Cells (PMID 23452621)
- Resveratrol inhibits the reaction [Glucose results in increased positive regulation of inflammatory response], in Eye, Retina, Endothelial Cells, Cell Line (PMID 39719253)
- Resveratrol inhibits the reaction [Particulate Matter results in increased positive regulation of inflammatory response], in Bronchi, Epithelial Cells, Cell Line (PMID 29781141)
- Resveratrol results in decreased positive regulation of inflammatory response, in Conjunctiva, Epithelial Cells, Cell Line (PMID 26066604)
- Resveratrol results in decreased positive regulation of inflammatory response, in Cornea, Epithelial Cells, Cell Line (PMID 26066604)
- SIRT1 protein promotes the reaction [Resveratrol inhibits the reaction [Glucose results in increased positive regulation of inflammatory response]], in Eye, Retina, Endothelial Cells, Cell Line (PMID 39719253)
- Resveratrol inhibits the reaction [[IGF1 protein binds to and results in increased phosphorylation of and results in increased activity of IGF1R protein] which affects positive regulation of insulin-like growth factor receptor signaling pathway], in Colon, Fibroblasts, Cell Line (PMID 24782617)
- Resveratrol promotes the reaction [[Lipopolysaccharides co-treated with Adenosine Triphosphate] affects positive regulation of interleukin-18 production], in Macrophages, Cell Line (PMID 24149798)
- [Resveratrol co-treated with TLR5 protein] affects positive regulation of interleukin-1 beta production, in Monocytes, Cells, Cultured (PMID 24035785)
- Resveratrol inhibits the reaction [[Lipopolysaccharides co-treated with Adenosine Triphosphate] affects positive regulation of interleukin-1 beta production], in Macrophages, Cell Line (PMID 24149798)
- Resveratrol inhibits the reaction [[Lipopolysaccharides co-treated with Nicotine] affects positive regulation of interleukin-1 beta production], in Gingiva, Fibroblasts, Cell Line (PMID 23199342)
- Resveratrol promotes the reaction [[Lipopolysaccharides co-treated with Adenosine Triphosphate] affects positive regulation of interleukin-1 beta production], in Macrophages, Cell Line (PMID 24149798)
- [Resveratrol co-treated with TLR2 protein] affects positive regulation of interleukin-6 production, in Monocytes, Cells, Cultured (PMID 24035785)
- [Resveratrol co-treated with TLR5 protein] affects positive regulation of interleukin-6 production, in Monocytes, Cells, Cultured (PMID 24035785)
- Resveratrol inhibits the reaction [lipoteichoic acid affects positive regulation of interleukin-6 production], in Respiratory System, Myocytes, Smooth Muscle, Cells, Cultured (PMID 23981542)
- Resveratrol inhibits the reaction [lipoteichoic acid affects positive regulation of interleukin-8 production], in Respiratory System, Myocytes, Smooth Muscle, Cells, Cultured (PMID 23981542)
- Resveratrol results in increased positive regulation of intracellular estrogen receptor signaling pathway, in Mammary Glands, Human, Cell Line, Tumor (PMID 28396216)
- Resveratrol results in increased positive regulation of intrinsic apoptotic signaling pathway, in Lung, Cell Line, Tumor (PMID 22644961)
- SB 203580 promotes the reaction [Resveratrol results in increased positive regulation of intrinsic apoptotic signaling pathway], in Lung, Cell Line, Tumor (PMID 22644961)
- Resveratrol results in increased positive regulation of JNK cascade, in Keratinocytes, Cell Line (PMID 25149975)
- Resveratrol inhibits the reaction [deoxynivalenol results in increased positive regulation of lipid catabolic process], in Hep G2 Cells (PMID 37419272)
- Resveratrol inhibits the reaction [Glucose results in increased positive regulation of lipid catabolic process], in Eye, Retina, Endothelial Cells, Cell Line (PMID 39719253)
- SIRT1 protein promotes the reaction [Resveratrol inhibits the reaction [Glucose results in increased positive regulation of lipid catabolic process]], in Eye, Retina, Endothelial Cells, Cell Line (PMID 39719253)
- Resveratrol inhibits the reaction [Linoleic Acid results in increased positive regulation of lipid storage], in Sebaceous Glands, Epithelial Cells, Cell Line, Transformed (PMID 25672876)
- Resveratrol inhibits the reaction [Lipopolysaccharides affects positive regulation of macrophage derived foam cell differentiation], in Macrophages, Cell Line (PMID 24584901)
- Resveratrol results in increased positive regulation of metabolic process, in Muscle, Skeletal (PMID 23918588)
- Resveratrol results in decreased positive regulation of mitochondrial electron transport, NADH to ubiquinone, in Mammary Glands, Human, Cell Line, Tumor (PMID 27358235)
- Arsenic Trioxide promotes the reaction [Resveratrol results in decreased positive regulation of mitochondrial membrane potential], in Myeloid Progenitor Cells, Cell Line, Tumor (PMID 25144547)
- [Glucose deficiency co-treated with Galactose co-treated with Amino Acids co-treated with Pyruvic Acid] inhibits the reaction [Resveratrol results in decreased positive regulation of mitochondrial membrane potential], in Mammary Glands, Human, Cell Line, Tumor (PMID 27358235)
- Resveratrol promotes the reaction [Arsenic Trioxide results in decreased positive regulation of mitochondrial membrane potential], in Myeloid Progenitor Cells, Cell Line, Tumor (PMID 25144547)
- Resveratrol results in decreased positive regulation of mitochondrial membrane potential, in Myeloid Progenitor Cells, Cell Line, Tumor (PMID 25144547)
- Resveratrol results in decreased positive regulation of mitochondrial membrane potential, in Lung, Cell Line, Tumor (PMID 22644961)
- Resveratrol results in decreased positive regulation of mitochondrial membrane potential, in Mammary Glands, Human, Cell Line, Tumor (PMID 27358235)
- SB 203580 promotes the reaction [Resveratrol results in decreased positive regulation of mitochondrial membrane potential], in Lung, Cell Line, Tumor (PMID 22644961)
- [Doxorubicin co-treated with Resveratrol] results in decreased positive regulation of mitotic cell cycle, in Mammary Glands, Human, Cell Line, Tumor (PMID 26969377)
- [Erlotinib Hydrochloride co-treated with Resveratrol] results in decreased positive regulation of mitotic cell cycle, in Lung, Cell Line, Tumor (PMID 25895606)
- Resveratrol inhibits the reaction [Rotenone results in decreased positive regulation of mitotic cell cycle], in Neural Stem Cells, Cell Line, Tumor (PMID 25991017)
- Resveratrol results in decreased positive regulation of mitotic cell cycle, in Mammary Glands, Human, Cell Line, Tumor (PMID 26969377)
- Resveratrol results in decreased positive regulation of mitotic cell cycle, in Hep G2 Cells (PMID 24892721)
- Resveratrol results in decreased positive regulation of mitotic cell cycle, in Ovary, Cell Line, Tumor (PMID 25896424)
- Resveratrol results in decreased positive regulation of mitotic cell cycle, in Sebaceous Glands, Epithelial Cells, Cell Line, Transformed (PMID 25672876)
- Resveratrol results in decreased positive regulation of mitotic cell cycle, in Lung, Cell Line, Tumor (PMID 22644961)
- SB 203580 promotes the reaction [Resveratrol results in decreased positive regulation of mitotic cell cycle], in Lung, Cell Line, Tumor (PMID 22644961)
- Resveratrol results in decreased positive regulation of mitotic cell cycle phase transition, in Embryo, Mammalian, Fibroblasts, Cells, Cultured (PMID 11316812)
- Resveratrol affects positive regulation of mitotic nuclear division, in Granulosa Cells, Cells, Cultured (PMID 24170104)
- [Resveratrol affects the localization of RELA protein] inhibits the reaction [Glucose affects positive regulation of monocyte chemotactic protein-1 production], in Endothelial Cells, Cells, Cultured (PMID 24436987)
- Resveratrol inhibits the reaction [Glucose affects positive regulation of monocyte chemotactic protein-1 production], in Endothelial Cells, Cells, Cultured (PMID 24436987)
- Resveratrol inhibits the reaction [Glucose affects positive regulation of monocyte chemotactic protein-1 production], in Endothelial Cells, Cell Line (PMID 24513509)
- Resveratrol results in decreased positive regulation of myofibroblast contraction, in Cheek, Mouth Mucosa, Fibroblasts, Cells, Cultured (PMID 26934322)
- Resveratrol inhibits the reaction [Particulate Matter results in increased positive regulation of NAD(P)H oxidase activity], in Synovial Membrane, Fibroblasts, Cells, Cultured (PMID 28495310)
- Resveratrol results in increased positive regulation of natural killer cell mediated cytotoxicity, in Myeloid Progenitor Cells, Cell Line, Tumor (PMID 22406996)
- TNFSF10 protein promotes the reaction [Resveratrol results in increased positive regulation of natural killer cell mediated cytotoxicity], in Myeloid Progenitor Cells, Cell Line, Tumor (PMID 22406996)
- ULBP1 protein promotes the reaction [Resveratrol results in increased positive regulation of natural killer cell mediated cytotoxicity], in Myeloid Progenitor Cells, Cell Line, Tumor (PMID 22406996)
- ULBP3 protein promotes the reaction [Resveratrol results in increased positive regulation of natural killer cell mediated cytotoxicity], in Myeloid Progenitor Cells, Cell Line, Tumor (PMID 22406996)
- Resveratrol inhibits the reaction [2,2',3,5',6-pentachlorobiphenyl results in increased positive regulation of neuron death], in Neurons, Cell Line, Tumor (PMID 26307266)
- [Resveratrol results in increased activity of ESR1 protein] promotes the reaction [NGF protein results in increased positive regulation of neuron projection development], in PC12 Cells (PMID 28396216)
- [Doxorubicin co-treated with Resveratrol] results in decreased positive regulation of NF-kappaB transcription factor activity, in Mammary Glands, Human, Cell Line, Tumor (PMID 26969377)
- Resveratrol inhibits the reaction [[IL1B protein co-treated with Oligomycins] results in increased positive regulation of NF-kappaB transcription factor activity], in Synovial Membrane, Fibroblasts, Cells, Cultured (PMID 24609059)
- Resveratrol inhibits the reaction [Tetradecanoylphorbol Acetate affects positive regulation of NF-kappaB transcription factor activity], in Prostate, Cell Line, Tumor (PMID 24836925)
- Resveratrol inhibits the reaction [Tetradecanoylphorbol Acetate results in increased positive regulation of NF-kappaB transcription factor activity], in Lung, Cell Line, Tumor (PMID 22696189)
- Resveratrol inhibits the reaction [Tetradecanoylphorbol Acetate results in increased positive regulation of NF-kappaB transcription factor activity], in HeLa Cells (PMID 22696189)
- Resveratrol promotes the reaction [Lipopolysaccharides affects positive regulation of NF-kappaB transcription factor activity] (PMID 24035785)
- Resveratrol inhibits the reaction [[IL1B protein co-treated with Oligomycins] results in increased positive regulation of NIK/NF-kappaB signaling], in Synovial Membrane, Fibroblasts, Cells, Cultured (PMID 24609059)
- Resveratrol inhibits the reaction [Oxygen deficiency affects positive regulation of NIK/NF-kappaB signaling], in MCF-7 Cells (PMID 23452621)
- Resveratrol promotes the reaction [[Adenosine Triphosphate co-treated with Lipopolysaccharides] affects positive regulation of NIK/NF-kappaB signaling], in Macrophages, Cell Line (PMID 24149798)
- Resveratrol results in decreased positive regulation of NIK/NF-kappaB signaling, in Keratinocytes, Cell Line (PMID 25149975)
- [Resveratrol results in decreased vascular endothelial cell response to fluid shear stress] which results in increased positive regulation of nitric oxide biosynthetic process, in Human Umbilical Vein Endothelial Cells (PMID 25198200)
- Resveratrol affects positive regulation of nitric-oxide synthase activity, in Thyroid Gland, Arteries (PMID 23753407)
- Resveratrol results in increased positive regulation of ovarian follicle development, in Ovarian Follicle (PMID 29146461)
- Resveratrol results in increased positive regulation of oxidative phosphorylation, in Fibroblasts, Cells, Cultured (PMID 26369791)
- 2-(2-amino-3-methoxyphenyl)-4H-1-benzopyran-4-one inhibits the reaction [Resveratrol affects positive regulation of p38MAPK cascade], in Ovary, Cell Line, Tumor (PMID 23495037)
- Pemetrexed inhibits the reaction [Resveratrol affects positive regulation of p38MAPK cascade], in Lung, Cell Line, Tumor (PMID 23912706)
- Resveratrol affects positive regulation of p38MAPK cascade, in T-Lymphocytes, Cell Line, Tumor (PMID 24331535)
- Resveratrol affects positive regulation of p38MAPK cascade, in Ovary, Cell Line, Tumor (PMID 23495037)
- Resveratrol affects positive regulation of p38MAPK cascade, in Lung, Cell Line, Tumor (PMID 23912706)
- Resveratrol inhibits the reaction [Lipopolysaccharides affects positive regulation of p38MAPK cascade] (PMID 24035785)
- Resveratrol inhibits the reaction [Particulate Matter results in increased positive regulation of p38MAPK cascade], in Synovial Membrane, Fibroblasts, Cells, Cultured (PMID 28495310)
- SB 203580 inhibits the reaction [Resveratrol affects positive regulation of p38MAPK cascade], in Ovary, Cell Line, Tumor (PMID 23495037)
- Resveratrol results in decreased positive regulation of peptidyl-lysine acetylation, in HEK293 Cells (PMID 25849131)
- Resveratrol affects positive regulation of peroxisome proliferator activated receptor signaling pathway, in Macrophages, Cell Line (PMID 24584901)
- Resveratrol inhibits the reaction [MPO protein affects positive regulation of phagocytosis], in Microglia, Cell Line (PMID 23593274)
- Resveratrol results in increased positive regulation of phosphatidylinositol 3-kinase signaling, in Human Umbilical Vein Endothelial Cells (PMID 24107596)
- Resveratrol affects positive regulation of progesterone secretion, in Adrenal Glands, Cell Line, Tumor (PMID 24610083)
- Resveratrol analog affects positive regulation of progesterone secretion, in Adrenal Glands, Cell Line, Tumor (PMID 24610083)
- Resveratrol inhibits the reaction [[Adenosine Triphosphate co-treated with Lipopolysaccharides] affects positive regulation of prostaglandin biosynthetic process], in Macrophages, Cell Line (PMID 24149798)
- Resveratrol inhibits the reaction [[Lipopolysaccharides co-treated with Nicotine] affects positive regulation of prostaglandin biosynthetic process], in Gingiva, Fibroblasts, Cell Line (PMID 23199342)
- Resveratrol inhibits the reaction [Particulate Matter results in increased positive regulation of prostaglandin biosynthetic process], in Synovial Membrane, Fibroblasts, Cells, Cultured (PMID 28495310)
- Resveratrol inhibits the reaction [[Particulate Matter results in increased positive regulation of prostaglandin biosynthetic process] which results in increased chemical synthesis of Dinoprostone], in Synovial Membrane, Fibroblasts, Cells, Cultured (PMID 28495310)
- Resveratrol results in increased positive regulation of proteasomal protein catabolic process, in HeLa Cells (PMID 26040106)
- [Resveratrol results in increased positive regulation of proteasomal protein catabolic process] which results in increased degradation of CTNNB1 protein, in HeLa Cells (PMID 26040106)
- Resveratrol affects positive regulation of protein kinase B signaling, in MCF-7 Cells (PMID 24812624)
- Resveratrol inhibits the reaction [Oxygen deficiency affects positive regulation of protein kinase B signaling], in Pulmonary Artery, Myocytes, Smooth Muscle, Cells, Cultured (PMID 24951775)
- Resveratrol results in increased positive regulation of protein kinase B signaling, in Human Umbilical Vein Endothelial Cells (PMID 24107596)
- Resveratrol affects positive regulation of protein serine/threonine kinase activity, in Intestinal Mucosa, Cell Line, Tumor (PMID 26223300)
- Resveratrol inhibits the reaction [Glucose results in decreased positive regulation of protein serine/threonine kinase activity], in Human Umbilical Vein Endothelial Cells (PMID 26188290)
- Resveratrol results in increased positive regulation of protein serine/threonine kinase activity, in Muscle, Skeletal (PMID 23918588)
- Resveratrol results in increased positive regulation of protein serine/threonine kinase activity, in Heart Atria (PMID 25394677)
- Resveratrol results in increased positive regulation of protein serine/threonine kinase activity, in Hep G2 Cells (PMID 18434188)
- Arsenic Trioxide promotes the reaction [Resveratrol results in increased positive regulation of reactive oxygen species biosynthetic process], in Myeloid Progenitor Cells, Cell Line, Tumor (PMID 25144547)
- dorsomorphin inhibits the reaction [Resveratrol inhibits the reaction [Glucose results in increased positive regulation of reactive oxygen species biosynthetic process]], in Human Umbilical Vein Endothelial Cells (PMID 26188290)
- Erlotinib Hydrochloride promotes the reaction [Resveratrol results in increased positive regulation of reactive oxygen species biosynthetic process], in Lung, Cell Line, Tumor (PMID 25895606)
- Resveratrol inhibits the reaction [[Adenosine Triphosphate co-treated with Lipopolysaccharides] affects positive regulation of reactive oxygen species biosynthetic process], in Macrophages, Cell Line (PMID 24149798)
- Resveratrol inhibits the reaction [deoxynivalenol results in increased positive regulation of reactive oxygen species biosynthetic process], in Hep G2 Cells (PMID 37419272)
- Resveratrol inhibits the reaction [erastin results in increased positive regulation of reactive oxygen species biosynthetic process], in Hep G2 Cells (PMID 37419272)
- Resveratrol inhibits the reaction [Glucose results in increased positive regulation of reactive oxygen species biosynthetic process], in Human Umbilical Vein Endothelial Cells (PMID 26188290)
- Resveratrol inhibits the reaction [Glucose results in increased positive regulation of reactive oxygen species biosynthetic process], in Eye, Retina, Endothelial Cells, Cell Line (PMID 39719253)
- Resveratrol inhibits the reaction [Hydrogen Peroxide results in increased positive regulation of reactive oxygen species biosynthetic process], in Human Umbilical Vein Endothelial Cells, Cell Line, Transformed (PMID 22902249)
- Resveratrol inhibits the reaction [Oligomycins results in increased positive regulation of reactive oxygen species biosynthetic process], in Synovial Membrane, Fibroblasts, Cells, Cultured (PMID 24609059)
- Resveratrol inhibits the reaction [Particulate Matter results in increased positive regulation of reactive oxygen species biosynthetic process], in Synovial Membrane, Fibroblasts, Cells, Cultured (PMID 28495310)
- Resveratrol inhibits the reaction [RSL3 compound results in increased positive regulation of reactive oxygen species biosynthetic process], in Hep G2 Cells (PMID 37419272)
- Resveratrol inhibits the reaction [Tetradecanoylphorbol Acetate results in increased positive regulation of reactive oxygen species biosynthetic process], in Lung, Cell Line, Tumor (PMID 22696189)
- Resveratrol inhibits the reaction [Tetradecanoylphorbol Acetate results in increased positive regulation of reactive oxygen species biosynthetic process], in HeLa Cells (PMID 22696189)
- Resveratrol promotes the reaction [Arsenic Trioxide results in increased positive regulation of reactive oxygen species biosynthetic process], in Myeloid Progenitor Cells, Cell Line, Tumor (PMID 25144547)
- Resveratrol results in decreased positive regulation of reactive oxygen species biosynthetic process, in Conjunctiva, Epithelial Cells, Cell Line (PMID 26066604)
- Resveratrol results in decreased positive regulation of reactive oxygen species biosynthetic process, in Cornea, Epithelial Cells, Cell Line (PMID 26066604)
- [Resveratrol results in decreased vascular endothelial cell response to fluid shear stress] which results in decreased positive regulation of reactive oxygen species biosynthetic process, in Human Umbilical Vein Endothelial Cells (PMID 25198200)
- Resveratrol results in increased positive regulation of reactive oxygen species biosynthetic process, in Myeloid Progenitor Cells, Cell Line, Tumor (PMID 25144547)
- Resveratrol results in increased positive regulation of reactive oxygen species biosynthetic process, in Lung, Cell Line, Tumor (PMID 25895606)
- Resveratrol results in increased positive regulation of reactive oxygen species biosynthetic process, in Endothelial Cells, Cell Line (PMID 25329867)
- SIRT1 protein promotes the reaction [Resveratrol inhibits the reaction [Glucose results in increased positive regulation of reactive oxygen species biosynthetic process]], in Eye, Retina, Endothelial Cells, Cell Line (PMID 39719253)
- Resveratrol inhibits the reaction [Oxalic Acid affects positive regulation of reactive oxygen species metabolic process], in Kidney, Epithelial Cells, Cells, Cultured (PMID 24145091)
- Resveratrol affects positive regulation of release of cytochrome c from mitochondria, in Breast, Cell Line, Tumor (PMID 23724044)
- [Thapsigargin results in increased positive regulation of release of sequestered calcium ion into cytosol] which results in decreased susceptibility to Resveratrol, in Hepatocytes, Cell Line, Tumor (PMID 26341291)
- Resveratrol inhibits the reaction [Oxalic Acid affects positive regulation of response to oxidative stress], in Kidney, Epithelial Cells, Cells, Cultured (PMID 24145091)
- 3-methyladenine inhibits the reaction [Resveratrol inhibits the reaction [Palmitic Acid results in increased positive regulation of sequestering of triglyceride]], in Hep G2 Cells (PMID 25943029)
- ATG5 protein promotes the reaction [Resveratrol inhibits the reaction [Palmitic Acid results in increased positive regulation of sequestering of triglyceride]], in Hep G2 Cells (PMID 25943029)
- bafilomycin A1 inhibits the reaction [Resveratrol inhibits the reaction [Palmitic Acid results in increased positive regulation of sequestering of triglyceride]], in Hep G2 Cells (PMID 25943029)
- BECN1 protein promotes the reaction [Resveratrol inhibits the reaction [Palmitic Acid results in increased positive regulation of sequestering of triglyceride]], in Hep G2 Cells (PMID 25943029)
- Chloroquine inhibits the reaction [Resveratrol inhibits the reaction [Palmitic Acid results in increased positive regulation of sequestering of triglyceride]], in Hep G2 Cells (PMID 25943029)
- Resveratrol inhibits the reaction [Palmitic Acid results in increased positive regulation of sequestering of triglyceride], in Hep G2 Cells (PMID 25943029)
- Resveratrol results in decreased positive regulation of smoothened signaling pathway, in Pancreas, Cell Line, Tumor (PMID 25190613)
- Resveratrol results in increased positive regulation of stem cell differentiation, in Mammary Glands, Human, Cell Line, Tumor (PMID 27358235)
- SIRT1 protein promotes the reaction [Resveratrol results in increased positive regulation of stem cell differentiation], in Mammary Glands, Human, Cell Line, Tumor (PMID 27358235)
- Resveratrol analog inhibits the reaction [Tetradecanoylphorbol Acetate results in increased positive regulation of superoxide anion generation], in HL-60 Cells (PMID 27159630)
- Resveratrol inhibits the reaction [Glucose affects positive regulation of superoxide anion generation], in PC12 Cells (PMID 24218232)
- Arsenic Trioxide promotes the reaction [Resveratrol results in decreased positive regulation of superoxide dismutase activity], in Myeloid Progenitor Cells, Cell Line, Tumor (PMID 25144547)
- dorsomorphin inhibits the reaction [Resveratrol inhibits the reaction [Glucose results in decreased positive regulation of superoxide dismutase activity]], in Human Umbilical Vein Endothelial Cells (PMID 26188290)
- Resveratrol affects positive regulation of superoxide dismutase activity, in Kidney, Epithelial Cells, Cells, Cultured (PMID 24145091)
- Resveratrol affects positive regulation of superoxide dismutase activity, in Human Umbilical Vein Endothelial Cells (PMID 23358928)
- Resveratrol inhibits the reaction [Glucose results in decreased positive regulation of superoxide dismutase activity], in Human Umbilical Vein Endothelial Cells (PMID 26188290)
- Resveratrol promotes the reaction [Arsenic Trioxide results in decreased positive regulation of superoxide dismutase activity], in Myeloid Progenitor Cells, Cell Line, Tumor (PMID 25144547)
- Resveratrol results in decreased positive regulation of superoxide dismutase activity, in Myeloid Progenitor Cells, Cell Line, Tumor (PMID 25144547)
- Resveratrol results in increased positive regulation of TRAIL-activated apoptotic signaling pathway, in Hep G2 Cells (PMID 24892721)
- Resveratrol inhibits the reaction [Tetrachlorodibenzodioxin affects positive regulation of transcription initiation by RNA polymerase II], in Hep G2 Cells (PMID 23419638)
- Resveratrol affects positive regulation of tumor necrosis factor production, in Serum (PMID 24035785)
- [Resveratrol affects the localization of RELA protein] inhibits the reaction [Glucose affects positive regulation of tumor necrosis factor production], in Endothelial Cells, Cells, Cultured (PMID 24436987)
